Organism: Homo sapiens
Source: CORUM
Cell line: THP-1 monocytes treated with oxLDL or beta-amyloid; HEK293 cells
Purification: coimmunoprecipitation; fluorescence microscopy
Reference: PMID 20037584

Subunits (3):
- CD36 (CD36 molecule (CD36 blood group)): Platelet glycoprotein 4
- TLR4 (toll like receptor 4): Toll-like receptor 4
- TLR6 (toll like receptor 6): Toll-like receptor 6

Complex: CD36-TLR4-TLR6 complex
Activation of the CD36-TLR4-TLR6 complex is a common molecular mechanism by which atherogenic lipids (oxLDL) or beta-amyloid stimulate sterile inflammation. Recognition of oxLDL and beta-amyloid peptide by CD36 triggers assembly of the CD36-TLR4-TLR6 complex.
Synonyms: TLR4-TLR6-CD36 complex; Toll-like receptor 4-Toll-like receptor 6-CD36 complex; CD36-TLR4-TLR6 complex
Functions: amyloid-beta binding; pattern recognition receptor signaling pathway; toll-like receptor signaling pathway; MyD88-dependent toll-like receptor signaling pathway; defense response; low-density lipoprotein particle binding; positive regulation of interleukin-1 production; TRIF-dependent toll-like receptor signaling pathway; innate immune response; positive regulation of inflammatory response; positive regulation of NF-kappaB transcription factor activity; cellular response to oxidised low-density lipoprotein particle stimulus
Disease: In atherosclerosis and Alzheimer's disease, deposition of the altered self components oxLDL and amyloid-beta triggers a protracted sterile inflammatory response by inducing the TLR4-TLR6-CD36 complex.
